BAP1 inhibits glucose deprivation-induced UPR gene regulatory network activation
BAP1 inhibits the ER stress gene regulatory network and modulates metabolic stress response. Fangyan Dai, et al. Proc Natl Acad Sci U S A. 2017 Mar 21;114(12):3192-3197. PMC5373337, F5

BAP1 inhibits glucose deprivation-induced UPR gene regulatory network activation. Genes belonging to the Protein processing in ER pathway (KEGG: ko04141; www.genome.jp/dbget-bin/www_bget?pathway+ko04141) were plotted in pseudocolor indicative of its mRNA fold-changes (log2-transformed) on top of the pathway diagrams. Red: 2–8+ fold up-regulation; gray: less than twofold alteration; green: 2–8+ fold down-regulation. (A) Eight-hour glucose deprivation-induced UPR gene changes in UMRC6-EV cells. (B) Upon 8-h glucose deprivation, BAP1-affected UPR gene changes.
